Organism: Homo sapiens

Regulation collected from pathway and interaction resources:
- SRC (Proto-oncogene tyrosine-protein kinase Src) activates [this gene product] [PhosphoSite, SIGNOR, iPTMnet; PMID 17977941]
- Signalling regulators without a cited paper, each activates [this gene product]: KCNE2 [Wang]
- Signalling regulators without a cited paper, each acts on [this gene product]: PRKACA [iPTMnet]
- MEF2C (Myocyte-specific enhancer factor 2C) induces transcription of [this gene product] [Pavlidis2021; PMID 23085412]
- REST (RE1-silencing transcription factor) represses transcription of [this gene product] [ExTRI, NTNU.Curated; PMID 17173866]
- SP1 (Transcription factor Sp1) induces transcription of [this gene product] [GEREDB, TRRUST, DoRothEA confidence D; PMID 19471099]
- hsa-miR-1-3p targets the mRNA of [this gene product] [miR2Disease, miRTarBase, miRecords; PMID 18458081]
- hsa-miR-133a-3p targets the mRNA of [this gene product] [miRTarBase; PMID 18458081]
- hsa-miR-133b targets the mRNA of [this gene product] [miRTarBase; PMID 18458081]
- Phosphorylation at Tyr531 by SRC [PhosphoSite, SIGNOR; PMID 17977941]
- Binding partners, no direction known: ABL1 [DOMINO, SPIKE; PMID 17474147]; FYN [DOMINO, SPIKE; PMID 17474147]; HCN1 [HINT, IntAct; PMID 33961781, 37207277]; HCN2 [HINT, HPRD; PMID 12928435, 33961781]; [this gene product] [DIP, HINT, IntAct; PMID 24776929, 22006928]

Intercellular roles and location: intracellular, ion channel, peripheral, plasma membrane, receptor, transmembrane, transporter

Target: HCN4
Identifier: Q9Y3Q4
Protein name: Potassium/sodium hyperpolarization-activated cyclic nucleotide-gated channel 4